Plau (MGI:MGI:97611)
Organism: Mus musculus
Type: Gene Ontology causal activity model

Annotated activities:
- Plau acts causally upstream of or within smooth muscle cell migration (occurs in thoracic aorta; results in movement of smooth muscle cell) [PMID 17382917]
- Plau acts causally upstream of or within regulation of cell population proliferation (occurs in intestine) [PMID 17893885]
- Plau acts causally upstream of or within fibrinolysis [PMID 9733098]
- Plau acts causally upstream of or within positive regulation of cell migration [PMID 25168896]
- Plau acts causally upstream of or within response to hypoxia (occurs in smooth muscle cell; occurs in thoracic aorta) [PMID 17382917]
- Plau has protein binding; input Slurp1 [PMID 25168896]